A compound

## Properties
* Formula: C45H82N7O17P3S
* Exact mass: 1117.4701
* Mol weight: 1118.16

## Reactions
* this compound + H2O <=> CoA + Tetracosanoic acid (R08185, EC 3.1.2.-)

## Pathways
* Biosynthesis of unsaturated fatty acids (map01040)
* Fatty acid metabolism (map01212)

## Classification
* Lipids > FA  Fatty acyls > FA07 Fatty esters > FA0705 Fatty acyl CoAs

This compound is Tetracosanoyl-CoA.
KEGG compound C16529
Also called: Lignoceroyl-CoA

## Cross-references
* PubChem: 51090858
* ChEBI: 52974
* LIPIDMAPS: LMFA07050372
* J-GLOBAL: J554.420C
